Pathway: 7-cyano-7-deazaguanine biosynthesis
Organism: Rhizobium rhizogenes (strain K84 / ATCC BAA-868) (Agrobacterium radiobacter)

Class: Purine metabolism

Member: 7-cyano-7-deazaguanine synthase, gene queC (Arad_9733), UniProt B9JLH9, EC 6.3.4.20
  7-carboxy-7-carbaguanine + NH4(+) + 2 ATP => 7-cyano-7-carbaguanine + 2 AMP + 2 diphosphate + 2 H(+) [RHEA:27982]
  7-carboxy-7-carbaguanine + ATP + H(+) => 7-carboxyadenylyl-7-carbaguanine + diphosphate [RHEA:85175]
  7-carboxyadenylyl-7-carbaguanine + NH4(+) => 7-amido-7-carbaguanine + AMP + 2 H(+) [RHEA:85179]
  7-amido-7-carbaguanine + ATP => 7-iminomethyladenylyl-7-carbaguanine + diphosphate [RHEA:85183]
  7-iminomethyladenylyl-7-carbaguanine => 7-cyano-7-carbaguanine + AMP + H(+) [RHEA:85187]
  Cofactors: Zn(2+)
  Function: Catalyzes the ATP-dependent conversion of 7-carboxy-7-deazaguanine (CDG) to 7-cyano-7-deazaguanine (preQ(0)).
  Evidence for the pathway: by sequence model
